Pyruvate fermentation to lactate in Thermoanaerobacter sp. (strain X514)

Class: Fermentation

Sub-pathway: (S)-lactate from pyruvate
Step 1 of 1: L-lactate dehydrogenase, gene ldh (Teth514_0216), UniProt B0K226, EC 1.1.1.27
  (S)-lactate + NAD(+) = pyruvate + NADH + H(+) [RHEA:23444]
  Regulation: Allosterically activated by fructose 1,6-bisphosphate (FBP).
  Location: Cytoplasm
  Function: Catalyzes the conversion of lactate to pyruvate.
  Evidence for the pathway: by sequence model
